Curated chemical-gene interactions, Comparative Toxicogenomics Database
Organism: Homo sapiens

Effects on cell and tissue processes:
- the compound analog results in increased cell population proliferation, in Endothelium, Cell Line (PMID 11835164)
- [[[TNF protein co-treated with IFNG protein] results in increased inflammatory response] which affects macromolecule localization] which affects the localization of the compound, in Caco-2 Cells (PMID 31054246)
- [Probenecid binds to the compound] which results in decreased leukocyte chemotaxis involved in inflammatory response, in Colon, Cell Line, Tumor (PMID 30102254)
- [[Probenecid binds to the compound] which results in decreased leukocyte chemotaxis involved in inflammatory response] which results in increased negative regulation of neutrophil chemotaxis, in Colon, Cell Line, Tumor (PMID 30102254)
- 2-(2-amino-3-methoxyphenyl)-4H-1-benzopyran-4-one inhibits the reaction [Cannabidiol inhibits the reaction [[[TNF protein co-treated with IFNG protein] affects macromolecule localization] which affects the localization of the compound]], in Caco-2 Cells (PMID 31054246)
- 2-(2-amino-3-methoxyphenyl)-4H-1-benzopyran-4-one inhibits the reaction [palmidrol inhibits the reaction [[[TNF protein co-treated with IFNG protein] affects macromolecule localization] which affects the localization of the compound]], in Caco-2 Cells (PMID 31054246)
- 9-(tetrahydro-2-furyl)-adenine inhibits the reaction [Cannabidiol inhibits the reaction [[[TNF protein co-treated with IFNG protein] affects macromolecule localization] which affects the localization of the compound]], in Caco-2 Cells (PMID 31054246)
- 9-(tetrahydro-2-furyl)-adenine inhibits the reaction [palmidrol inhibits the reaction [[[TNF protein co-treated with IFNG protein] affects macromolecule localization] which affects the localization of the compound]], in Caco-2 Cells (PMID 31054246)
- AM 251 inhibits the reaction [Cannabidiol inhibits the reaction [[[TNF protein co-treated with IFNG protein] affects macromolecule localization] which affects the localization of the compound]], in Caco-2 Cells (PMID 31054246)
- Cannabidiol inhibits the reaction [[[TNF protein co-treated with IFNG protein] affects macromolecule localization] which affects the localization of the compound], in Caco-2 Cells (PMID 31054246)
- GW 6471 inhibits the reaction [palmidrol inhibits the reaction [[[TNF protein co-treated with IFNG protein] affects macromolecule localization] which affects the localization of the compound]], in Caco-2 Cells (PMID 31054246)
- KT 5720 inhibits the reaction [Cannabidiol inhibits the reaction [[[TNF protein co-treated with IFNG protein] affects macromolecule localization] which affects the localization of the compound]], in Caco-2 Cells (PMID 31054246)
- KT 5720 inhibits the reaction [palmidrol inhibits the reaction [[[TNF protein co-treated with IFNG protein] affects macromolecule localization] which affects the localization of the compound]], in Caco-2 Cells (PMID 31054246)
- palmidrol inhibits the reaction [[[TNF protein co-treated with IFNG protein] affects macromolecule localization] which affects the localization of the compound], in Caco-2 Cells (PMID 31054246)
- [[TNF protein co-treated with IFNG protein] affects macromolecule localization] which affects the localization of the compound, in Caco-2 Cells (PMID 31054246)

Compound: Dextrans (MeSH D003911)
